# Myosin light chain 4 (gene MYL4, UniProt P12829, HMDBP07822, locus 17q21-qter); also called Myosin light chain 1, embryonic muscle/atrial isoform, Myosin light chain alkali GT-1 isoform

Organism: Homo sapiens
General function: Involved in calcium ion binding
Specific function: Regulatory light chain of myosin. Does not bind calcium

## Associated metabolites
Calcium

## Gene Ontology
Function: ion binding; cation binding; metal ion binding; binding; calcium ion binding

## References
PMID 15489334, PMID 2458299, PMID 3417683, PMID 2849544, PMID 2129532, PMID 2308163, PMID 2027757